A biochemical reaction

Equation:
Afzelin + UDP-glucose <=> Kaempferol 3-O-rhamnoside-7-O-glucoside + UDP

Compounds:
* UDP (C00015, C9H14N2O12P2)
* UDP-glucose (C00029, C15H24N2O17P2)
* Afzelin (C16911, C21H20O10)
* Kaempferol 3-O-rhamnoside-7-O-glucoside (C21854, C27H30O15)

Substrate-product pairs:
* Afzelin / Kaempferol 3-O-rhamnoside-7-O-glucoside (RC00171)

Pathways:
* Flavone and flavonol biosynthesis (map00944)

Name of this reaction: UDP-glucose:afzelin 7-O-glucosyltransferase
KEGG reaction R12047

Enzymes:
* (EC 2.4.1.-)

Orthologs:
* flavonol-3-O-L-rhamnoside-7-O-glucosyltransferase (UGT73C6, K22771): Arabidopsis UGT73C6
